Organism: Bacillus caldolyticus

Sub-pathway: (S)-dihydroorotate from bicarbonate
Step 1 of 3: Carbamoyl phosphate synthase small chain, gene carA, UniProt P52557, EC 6.3.5.5
  hydrogencarbonate + L-glutamine + 2 ATP + H2O = carbamoyl phosphate + L-glutamate + 2 ADP + phosphate + 2 H(+) [RHEA:18633]
  L-glutamine + H2O = L-glutamate + NH4(+) [RHEA:15889]
  Function: Small subunit of the glutamine-dependent carbamoyl phosphate synthetase (CPSase). CPSase catalyzes the formation of carbamoyl phosphate from the ammonia moiety of glutamine, carbonate, and phosphate donated by ATP, constituting the first step of 2 biosynthetic pathways, one leading to arginine and/or urea and the other to pyrimidine nucleotides. The small subunit (glutamine amidotransferase) binds and cleaves glutamine to supply the large subunit with the substrate ammonia.
  Evidence for the pathway: by sequence model
Step 1 of 3: Carbamoyl phosphate synthase large chain, gene carB, UniProt P46537, EC 6.3.4.16, 6.3.5.5
  hydrogencarbonate + L-glutamine + 2 ATP + H2O = carbamoyl phosphate + L-glutamate + 2 ADP + phosphate + 2 H(+) [RHEA:18633]
  hydrogencarbonate + NH4(+) + 2 ATP = carbamoyl phosphate + 2 ADP + phosphate + 2 H(+) [RHEA:18029]
  Cofactors: Mg(2+), Mn(2+)
  Function: Large subunit of the glutamine-dependent carbamoyl phosphate synthetase (CPSase). CPSase catalyzes the formation of carbamoyl phosphate from the ammonia moiety of glutamine, carbonate, and phosphate donated by ATP, constituting the first step of 2 biosynthetic pathways, one leading to arginine and/or urea and the other to pyrimidine nucleotides. The large subunit (synthetase) binds the substrates ammonia (free or transferred from glutamine from the small subunit), hydrogencarbonate and ATP and carries out an ATP-coupled ligase reaction, activating hydrogencarbonate by forming carboxy phosphate which reacts with ammonia to form carbamoyl phosphate.
  Evidence for the pathway: by sequence model
Step 2 of 3: Aspartate carbamoyltransferase catalytic subunit, gene pyrB, UniProt P41008, EC 2.1.3.2
  carbamoyl phosphate + L-aspartate = N-carbamoyl-L-aspartate + phosphate + H(+) [RHEA:20013]
  Function: Catalyzes the condensation of carbamoyl phosphate and aspartate to form carbamoyl aspartate and inorganic phosphate, the committed step in the de novo pyrimidine nucleotide biosynthesis pathway.
  Evidence for the pathway: by sequence model
Step 3 of 3: Dihydroorotase, gene pyrC, UniProt P46538, EC 3.5.2.3
  (S)-dihydroorotate + H2O = N-carbamoyl-L-aspartate + H(+) [RHEA:24296]
  Cofactors: Zn(2+)
  Evidence for the pathway: by sequence model

Sub-pathway: orotate from (S)-dihydroorotate (NAD(+) route)
Step 1 of 1: Dihydroorotate dehydrogenase B (NAD(+)), catalytic subunit, gene pyrD, UniProt P46539, EC 1.3.1.14
  (S)-dihydroorotate + NAD(+) = orotate + NADH + H(+) [RHEA:13513]
  Cofactors: FMN
  Location: Cytoplasm
Step 1 of 1: Dihydroorotate dehydrogenase B (NAD(+)), electron transfer subunit, gene pyrK, UniProt P46536
  Cofactors: [2Fe-2S] cluster, FAD
  Function: Responsible for channeling the electrons from the oxidation of dihydroorotate from the FMN redox center in the PyrD type B subunit to the ultimate electron acceptor NAD(+).
  Evidence for the pathway: by sequence model

Sub-pathway: UMP from orotate
Step 1 of 2: Orotate phosphoribosyltransferase, gene pyrE, UniProt P46534, EC 2.4.2.10
  orotidine 5'-phosphate + diphosphate = orotate + 5-phospho-alpha-D-ribose 1-diphosphate [RHEA:10380]
  Cofactors: Mg(2+)
  Function: Catalyzes the transfer of a ribosyl phosphate group from 5-phosphoribose 1-diphosphate to orotate, leading to the formation of orotidine monophosphate (OMP).
  Evidence for the pathway: by sequence model
Step 2 of 2: Orotidine 5'-phosphate decarboxylase, gene pyrF, UniProt P46535, EC 4.1.1.23
  orotidine 5'-phosphate + H(+) = UMP + CO2 [RHEA:11596]
  Function: Catalyzes the decarboxylation of orotidine 5'-monophosphate (OMP) to uridine 5'-monophosphate (UMP).
  Evidence for the pathway: by sequence model

Pathway: UMP biosynthesis via de novo pathway (pyrimidine metabolism) in Bacillus caldolyticus.
